EC 2.4.3.6: N-acetyllactosaminide alpha-2,3-sialyltransferase (BRENDA) (part 2 of 2)

Tsukamoto, H.; Takakura, Y.; Mine, T.; Yamamoto, T. Photobacterium sp. JT-ISH-224 produces two sialyltransferases, alpha-/beta-galactoside alpha2,3-sialyltransferase and beta-galactoside alpha2,6-sialyltransferase (2008), J. Biochem., 143, 187-197 .
Organisms: Photobacterium sp. JT-ISH-224
Protein: pst3-224 (A8QYL0)
Substrates and products: CMP-N-acetyl-beta-neuraminate + beta-D-Gal-(1->4)-beta-D-Glc -> CMP + alpha-Neu5Ac-(2->3)-beta-D-Gal-(1->4)-beta-D-Glc; CMP-N-acetyl-beta-neuraminate + beta-D-Gal-(1->4)-beta-D-GlcNAc -> CMP + alpha-Neu5Ac-(2->3)-beta-D-Gal-(1->4)-beta-D-GlcNAc (96% of the activity with beta-D-Gal-(1->4)-beta-D-Glc, recombinant enzyme); CMP-N-acetyl-beta-neuraminate + beta-D-N-acetylgalactosamine -> CMP + alpha-Neu5Ac-(2->3)-beta-D-GalNAc (76% of the activity with beta-D-Gal-(1->4)-beta-D-Glc, recombinant enzyme); CMP-N-acetyl-beta-neuraminate + methyl beta-D-Gal-(1->3)-beta-D-GlcNAc -> CMP + methyl alpha-Neu5Ac-(2->3)-beta-D-Gal-(1->4)-beta-D-GlcNAc (192% of the activity with beta-D-Gal-(1->4)-beta-D-Glc, recombinant enzyme); CMP-N-acetyl-beta-neuraminate + methyl beta-D-galactopyranoside -> CMP + methyl alpha-Neu5Ac-(2->3)-beta-D-galactopyranoside (343% of the activity with beta-D-Gal-(1->4)-beta-D-Glc, recombinant enzyme)
KM: 31 mM for beta-D-Gal-(1->4)-beta-D-Glc (pH 6.0, 30°C); 99 mM for methyl beta-D-galactopyranoside (pH 6.0, 30°C)
Specific activity: 113 µmol/min/mg (pH 6.0, 30°C)
Subunits: x * 56732, MALDI-TOF
Molecular weight: 56732 Da (MALDI-TOF)
pH optimum: 5-5.5
Temperature optimum: 25-30 °C
Cloning: expression in Escherichia coli

Van den Eijnden, D.H.; Schiphorst, W.E.C.M. Detection of beta-galactosyl(1->4)N-acetylglucosaminide alpha(2->3)-sialyltransferase activity in fetal calf liver and other tissues (1981), J. Biol. Chem., 256, 3159-3162 .
Organisms: Bos taurus, Gallus gallus, Homo sapiens
Substrates and products: CMP-N-acetyl-beta-neuraminate + beta-D-Gal-(1->4)-alpha-D-Glc -> CMP + alpha-Neu5Ac-(2->3)-beta-D-Gal-(1->4)-alpha-D-Glc (i.e. lactose) [Gallus gallus, Homo sapiens, Bos taurus]; CMP-N-acetyl-beta-neuraminate + beta-D-Gal-(1->4)-beta-D-GlcNAc -> CMP + alpha-Neu5Ac-(2->3)-beta-D-Gal-(1->4)-beta-D-GlcNAc (i.e. N-acetyllactosamine) [Gallus gallus, Homo sapiens, Bos taurus]; CMP-N-acetyl-beta-neuraminate + beta-D-Gal-(1->4)-beta-D-GlcNAc-R -> CMP + alpha-Neu5Ac-(2->3)-beta-D-Gal-(1->4)-beta-D-GlcNAc-R (asialo-alpha1-acid glycoprotein) [Gallus gallus, Homo sapiens, Bos taurus]
Source tissue: brain (embryonic) [Gallus gallus]; liver (fetal, calf) [Bos taurus]; placenta [Homo sapiens]
pH optimum: 6.8 (assay at) [Gallus gallus, Homo sapiens, Bos taurus]
Temperature optimum: 37 °C (assay at) [Gallus gallus, Homo sapiens, Bos taurus]
Names used: Galbeta(1->4)GlcNAc-R alpha(2->3)sialyltransferase [Gallus gallus, Homo sapiens, Bos taurus]

Basu, M.; Basu, S.; Stoffyn, A.; Stoffyn, P. Biosynthesis in vitro of sialyl(alpha 2-3)neolactotetraosylceramide by a sialyltransferase from embryonic chicken brain (1982), J. Biol. Chem., 257, 12765-12769 .
Organisms: Gallus gallus
Substrates and products: CMP-N-acetyl-beta-neuraminate + beta-D-Gal-(1->4)-beta-D-GlcNAc-(1->3)-beta-D-Gal-(1->4)-beta-D-Glc-(1<->1)-ceramide -> CMP + ganglioside LM1 (i.e. neolactotetraosylceramide)
Activators (+): Triton CF-54; Triton CF-54/X-100; Triton X-100
Inhibitors (-): 5'-CMP
KM: 0.5 mM for beta-D-Gal-(1->4)-beta-D-GlcNAc-(1->3)-beta-D-Gal-(1->4)-beta-D-Glc-(1<->1)-ceramide (pH 6.4, 37°C)
Localisation: Golgi membrane
Source tissue: brain (7- to 12-day old embryonic chicken brain)
Purification: partial, using centrifugation in a sucrose gradient

Tsukamoto, H.; Takakura, Y.; Yamamoto, T. Purification, cloning, and expression of an alpha/beta-galactoside alpha-2,3-sialyltransferase from a luminous marine bacterium, Photobacterium phosphoreum (2007), J. Biol. Chem., 282, 29794-29802 .
Organisms: Photobacterium phosphoreum, Photobacterium phosphoreum JT-ISH-467
Protein: pst3-467 (A5LHX0) [Photobacterium phosphoreum, Photobacterium phosphoreum JT-ISH-467]
Substrates and products: CMP-N-acetyl-beta-neuraminate + beta-D-Gal-(1->4)-beta-D-Glc -> CMP + alpha-Neu5Ac-(2->3)-beta-D-Gal-(1->4)-beta-D-Glc [Photobacterium phosphoreum, Photobacterium phosphoreum JT-ISH-467]; CMP-N-acetyl-beta-neuraminate + beta-D-Gal-(1->4)-beta-D-GlcNAc -> CMP + alpha-Neu5Ac-(2->3)-beta-D-Gal-(1->4)-beta-D-GlcNAc (103% of the activity with beta-D-Gal-(1->4)-beta-D-Glc, truncated recombinant enzyme) [Photobacterium phosphoreum, Photobacterium phosphoreum JT-ISH-467]; CMP-N-acetyl-beta-neuraminate + beta-D-mannopyranoside -> CMP + alpha-Neu5Ac-(2->3)-beta-D-Man (43% of the activity with beta-D-Gal-(1->4)-beta-D-Glc, truncated recombinant enzyme) [Photobacterium phosphoreum, Photobacterium phosphoreum JT-ISH-467]; CMP-N-acetyl-beta-neuraminate + beta-D-N-acetylglucosamine -> CMP + alpha-Neu5Ac-(2->3)-beta-D-GlcNAc (40% of the activity with beta-D-Gal-(1->4)-beta-D-Glc, truncated recombinant enzyme) [Photobacterium phosphoreum, Photobacterium phosphoreum JT-ISH-467]; CMP-N-acetyl-beta-neuraminate + methyl beta-D-Gal-(1->4)-beta-D-GlcNAc -> CMP + methyl alpha-Neu5Ac-(2->3)-beta-D-Gal-(1->4)-beta-D-GlcNAc (129% of the activity with beta-D-Gal-(1->4)-beta-D-Glc, truncated recombinant enzyme) [Photobacterium phosphoreum, Photobacterium phosphoreum JT-ISH-467]; CMP-N-acetyl-beta-neuraminate + methyl beta-D-galactopyranoside -> CMP + methyl alpha-Neu5Ac-(2->3)-beta-D-Gal (251% of the activity with beta-D-Gal-(1->4)-beta-D-Glc, truncated recombinant enzyme) [Photobacterium phosphoreum]; CMP-N-acetyl-beta-neuraminate + methyl beta-D-glucopyranoside -> CMP + methyl alpha-Neu5Ac-(2->3)-beta-D-Glc (33% of the activity with beta-D-Gal-(1->4)-beta-D-Glc, truncated recombinant enzyme) [Photobacterium phosphoreum]; CMP-N-acetyl-beta-neuraminate + methyl beta-D-mannopyranoside -> CMP + methyl alpha-Neu5Ac-(2->3)-beta-D-Man (63% of the activity with beta-D-Gal-(1->4)-beta-D-Glc, truncated recombinant enzyme) [Photobacterium phosphoreum]
Metals and ions: NaCl (native and recombinant enzymes are twice as active in the presence of NaCl at 500, 750, and 1000 mM as in the absence of NaCl) [Photobacterium phosphoreum]
KM: 0.05 mM for CMP-N-acetyl-beta-neuraminate (pH 6.0, 25°C) [Photobacterium phosphoreum]; 1.7 mM for beta-D-Gal-(1->4)-beta-D-Glc (pH 6.0, 25°C) [Photobacterium phosphoreum]; 2.5 mM for beta-D-Gal-(1->4)-beta-D-GlcNAc (pH 6.0, 25°C) [Photobacterium phosphoreum]
Subunits: x * 40000, SDS-PAGE [Photobacterium phosphoreum]
Molecular weight: 40000 Da (SDS-PAGE) [Photobacterium phosphoreum]; 45026 Da (MALDI-TOF MS analysis) [Photobacterium phosphoreum]
pH optimum: 5-5.5 (native enzyme and the full-length recombinant enzyme) [Photobacterium phosphoreum]; 5.5-6 (truncated recombinant enzyme) [Photobacterium phosphoreum]
pH range: 5-11 (active between pH 5.0 and pH 11.0, native enzyme and recombinant enzyme) [Photobacterium phosphoreum]
Temperature optimum: 20-25 °C (native enzyme and the full-length recombinant enzyme) [Photobacterium phosphoreum]; 25-30 °C (truncated recombinant enzyme) [Photobacterium phosphoreum]
Cloning: expression of full-length and truncated protein in Escherichia coli [Photobacterium phosphoreum]

Kojima, Y.; Mizutani, A.; Okuzaki, Y.; Nishijima, K.; Kaneoka, H.; Sasamoto, T.; Miyake, K.; Iijima, S. Analyses of chicken sialyltransferases related to N-glycosylation (2015), J. Biosci. Bioeng., 119, 623-628 .
Organisms: Gallus gallus
Protein: A0A1D5NU03, F1NQP1
Substrates and products: CMP-N-acetyl-beta-neuraminate + beta-D-Gal-(1->3)-beta-D-GlcNAc -> CMP + alphaNeuAc-(2->3)-beta-D-Gal-(1->3)-beta-D-GlcNAc (activity with beta-D-Gal-(1->3)-beta-D-GlcNAc is higher than activity with beta-D-Gal-(1->4)-beta-D-GlcNAc); CMP-N-acetyl-beta-neuraminate + beta-D-Gal-(1->3)-beta-GlcNAc -> CMP + alphaNeuAc-(2->3)-beta-D-Gal-(1->3)-beta-D-GlcNAc (activity with beta-D-Gal-(1->4)-beta-D-GlcNAc is higher than activity with beta-D-Gal-(1->3)-beta-D-GlcNAc); CMP-N-acetyl-beta-neuraminate + beta-D-Gal-(1->4)-beta-D-GlcNAc -> CMP + alphaNeuAc-(2->3)-beta-D-Gal-(1->4)-beta-D-GlcNAc (activity with beta-D-Gal-(1->3)-beta-D-GlcNAc is higher than activity with beta-D-Gal-(1->4)-beta-D-GlcNAc); CMP-N-acetyl-beta-neuraminate + beta-D-Gal-(1->4)-beta-D-GlcNAc -> CMP + alphaNeuAc-(2->3)-beta-Gal-(1->4)-beta-GlcNAc (activity with beta-D-Gal-(1->4)-beta-D-GlcNAc is higher than activity with beta-Gal-(1->3)-beta-GlcNAc)
Localisation: Golgi membrane
Source tissue: kidney; liver; liver (expression of chicken ST3Gal3 is generally low in all the organs tested, although a certain level of expression is observed with ST3Gal3 in the liver); oviduct (the expression level of ST3Gal6 in the magnum of the oviduct is almost a half that in the liver); small intestine
pH optimum: 6.9 (assay at)
Temperature optimum: 37 °C (assay at)
Names used: ST3Gal3; St3gal6

Schwardt, O.; Gao, G.P.; Visekruna, T.; Rabbani, S.; Gassmann, E.; Ernst, B. Substrate specificity and preparative use of recombinant rat ST3Gal III (2004), J. Carbohydr. Chem., 23, 1-26 .
Organisms: Rattus norvegicus
Protein: St3gal3 (Q02734)
Substrates and products: CMP-N-acetyl-beta-neuraminate + beta-D-Gal-(1->4)-beta-D-GlcNAc -> CMP + alpha-Neu5Ac-(2->3)-beta-D-Gal-(1->4)-beta-D-GlcNAc (the recombinant enzyme transfers sialyl residues to beta-D-Gal-(1->3)-beta-D-GlcNAc as well as to beta-D-Gal-(1->4)-beta-D-GlcNAc partial structures in gangliosides)
KM: 0.08761 mM for beta-D-Gal-(1->4)-beta-D-GlcNAc (pH and temperature not specified in the publication)
Cloning: expression from baculovirus infected Sf9 insect cells

Wang, X.; Zhang, Y.; Lin, H.; Liu, Y.; Tan, Y.; Lin, J.; Gao, F.; Lin, S. Alpha2,3-sialyltransferase III knockdown sensitized ovarian cancer cells to cisplatin-induced apoptosis (2017), Biochem. Biophys. Res. Commun., 482, 758-763 .
Organisms: Homo sapiens
Protein: ST3GAL3 (Q11203)
Function: malfunction (enzyme knockdown sensitizes ovarian cancer cells to cisplatin-induced apoptosis)
Source tissue: HO-8910 cell; ovary cancer cell; SKOV-3 cell
Names used: alpha2,3-sialyltransferase III; beta-galactoside-alpha2,3-sialyltransferase III; ST3Gal3

Qi, F.; Isaji, T.; Duan, C.; Yang, J.; Wang, Y.; Fukuda, T.; Gu, J. ST3GAL3, ST3GAL4, and ST3GAL6 differ in their regulation of biological functions via the specificities for the alpha2,3-sialylation of target proteins (2020), FASEB J., 34, 881-897 .
Organisms: Homo sapiens
Protein: ST3GAL3 (Q11203)
Natural substrates and products: CMP-N-acetyl-beta-neuraminate + beta1-integrin -> CMP + ?; CMP-N-acetyl-beta-neuraminate + epidermal growth factor receptor -> CMP + ?
Function: malfunction (the phosphorylation levels of AKT and ERK are significantly decreased and the cell growth and colony formation are significantly suppressed in enzyme knockout cells. The expression levels of E-cadherin and claudin-1 are enhanced in enzyme knockout cells)
Localisation: Golgi apparatus
Source tissue: CW-2 cell; HEK-293T cell; HeLa cell; Hep-G2 cell; Huh-7 cell; MDA-MB-231 cell; MiaPaCa-2 cell; PANC-1 cell; PMF-ko14 cell
Names used: beta-galactoside alpha2,3-sialyltransferase; ST3Gal3